Enzyme: deacetylcephalosporin-C acetyltransferase
EC 2.3.1.175
Class: Transferases > Acyltransferases > Transferring groups other than aminoacyl groups
Systematic name: acetyl-CoA:deacetylcephalosporin-C O-acetyltransferase
Also called: acetyl-CoA:deacetylcephalosporin-C acetyltransferase; DAC acetyltransferase; cefG; deacetylcephalosporin C acetyltransferase; acetyl coenzyme A:DAC acetyltransferase; acetyl-CoA:DAC acetyltransferase; CPC acetylhydrolase; acetyl-CoA:DAC O-acetyltransferase; DAC-AT

[Reaction]
acetyl-CoA + deacetylcephalosporin C = CoA + cephalosporin C

[Reactions in KEGG]
Cephalosporin C + CoA <=> Deacetylcephalosporin C + Acetyl-CoA (R03064)

[Substrates]
acetyl-CoA; deacetylcephalosporin C

[Products]
CoA; cephalosporin C

[Pathways]
Penicillin and cephalosporin biosynthesis (map00311)
Metabolic pathways (map01100)
Biosynthesis of secondary metabolites (map01110)

[Comment]
This enzyme catalyses the final step in the biosynthesis of cephalosporin C.

[Orthologs]
deacetylcephalosporin-C acetyltransferase (cefG, K12747)

[History]
EC 2.3.1.175 created 2005

[References]
Matsuyama K et al. Purification of acetyl coenzyme A: deacetylacephalosporin C O-acetyltransferase from Acremonium chrysogenum. Biosci Biotechnol Biochem 56:1410-2 (1992) PMID:1368946
Gutierrez S et al. The cefG gene of Cephalosporium acremonium is linked to the cefEF gene and encodes a deacetylcephalosporin C acetyltransferase closely related to homoserine O-acetyltransferase. J Bacteriol 174:3056-64 (1992) PMID:1569032
Matsuda A et al. Cloning and disruption of the cefG gene encoding acetyl coenzyme A: deacetylcephalosporin C o-acetyltransferase from Acremonium chrysogenum. Biochem Biophys Res Commun 186:40-6 (1992) PMID:1632779
Gutierrez S et al. Expression of the cefG gene is limiting for cephalosporin biosynthesis in Acremonium chrysogenum. Appl Microbiol Biotechnol 48:606-14 (1997) PMID:9421924
Velasco J et al. Molecular characterization of the Acremonium chrysogenum cefG gene product: the native deacetylcephalosporin C acetyltransferase is not processed into subunits. Biochem J 337 ( Pt 3):379-85 (1999) PMID:9895280
Martin JF et al. Expression of genes and processing of enzymes for the biosynthesis of penicillins and cephalosporins. Antonie Van Leeuwenhoek 65:227-43 (1994) PMID:7847890
